Prothrombins (cpd27993) in ModelSEED biochemistry

formula C4H5N2O2R4, charge 1; SMILES *[NH2+][C@@H](*)C(=O)N[C@@H](*)C(*)=O

Synonyms: a prothrombin

MetaCyc Prothrombins

Consumed in:
- Prothrombins <=> 2 Peptides + Thrombins (rxn18101, EC 3.4.21.60)
- H2O + Prothrombins <=> N-Terminal amino acid + Thrombins + Peptides-holder (rxn40672, EC 3.4.21.6, 3.4.21.60)